Amplification and expansion of oncogenic pathways as metastatic traits
Homo sapiens pathway, WikiPathways WP3678
Classified as: cancer pathway; cancer; disease pathway; von Hippel-Lindau disease

This pathway is based on Figure 4 of "Origins of metastatic traits."(See Bibliography).The majority of cancer cells released from tumors die off, so cancer biologists are trying to figure out exactly what gives certain cells the ability to colonize other distant organs. Specific genes and mediators of metastasis have been identified, but it remains mostly unknown how cancer cells acquire these traits.
Metastatic traits acquired by a quantitative gain in pathway output: These pathways demonstrate metastatic traits acquired by a quantitative gain in pathway output. The PI3K-Akt signaling pathway, which is augmented by VCAM-1 and SRC, leads to increased cell survival, a significant metastatic trait. Similarly, TCF augments the output of the NOTCH and, along with periostin, Wnt signaling pathways. As the signaling of these pathways increases, the metastatic and oncogenic potential of the cell also increase.
Metastatic traits acquired by a qualitative expansion of pathway output: This pathway demonstrates metastatic traits acquired by a qualitative expansion of pathway output. Loss of the von Hippel-Lindau tumor suppressor (VHL) in renal cell carcinoma leads to increased activation of hypoxia-inducible transcription factors (HIFs). Histone H3K27 and CYTIP give the VHL-HIF pathway access to new target genes. Each of these new target genes, in this case CXCR4, VEGFA, and CYTIP, lead to an increase in a metastatic trait. Here, the level of metastatic fitness is not linearly proportional to pathway activity; rather, the pathway activates an additional set of factors that affect metastatic fitness.

Proteins on this pathway have targeted assays available via the CPTAC Assay Portal.

Steps of the pathway:
- Receptor tyrosine kinase leads to PI3K (PIK3CG) (promoted by VCAM1)
- PI3K (PIK3CG) leads to Cell survival (dashed line)
- VHL inhibits HIF2A (EPAS1)
- HIF2A (EPAS1) leads to Histone H3K27 demethylation; DNA demethylation
- Histone H3K27 demethylation; DNA demethylation leads to CXCR4
- Histone H3K27 demethylation; DNA demethylation leads to VEGFA
- Histone H3K27 demethylation; DNA demethylation leads to CYTIP
- CXCR4 leads to Chemotaxis
- VEGFA leads to Tumorigenesis
- CYTIP leads to Survival
- GPCR leads to PI3K (PIK3CG) (promoted by SRC)
- JAGGED (JAG1) leads to NOTCH (NOTCH1)
- NOTCH (NOTCH1) leads to Stemness
- Periostin (POSTN) leads to Wnt (WNT2)
- Wnt (WNT2) leads to TCFs (TCF7, TCF7L1, TCF7L2, LEF1)
- TCFs (TCF7, TCF7L1, TCF7L2, LEF1) leads to Stemness
- TNC leads to NOTCH (NOTCH1)
- TNC leads to TCFs (TCF7, TCF7L1, TCF7L2, LEF1)

Gene products (17): VCAM1, SRC, POSTN, VHL, VEGFA, CYTIP, JAG1, PIK3CG, TCF7, TNC, NOTCH1, CXCR4, WNT2, EPAS1, TCF7L1, TCF7L2, LEF1

Diagram labels: Metastatic traits acquired by a qualitative expansion of pathway output; Metastatic traits acquired by a quantitative gain in pathway output
References:
- Vanharanta S et al. (2013) Origins of metastatic traits. Cancer Cell. PMID 24135279